EC 2.7.10.2: non-specific protein-tyrosine kinase (BRENDA) (part 3 of 31)

Protein (continued):
- Fes (P16879), Tec (P24604), Lyn (P25911), Jak1 (P52332), Jak2 (Q62120); Mus musculus [Wilks 1989a]
- Fgr (P14234); Mus musculus [King 1990, Yi 1989]
- FRK (P42685); Homo sapiens [Cance 1994, Cance 1993, Lee 1994a, Yang 2010]
- FRNK (Q92063); Gallus gallus [Schaller 1993]
- FYN (P06241); Homo sapiens [Musacchio 1994, Kawakami 1986, Lee 1996, Morton 1996, Mulhern 1997, Noble 1993, Peters 1990, Renzoni 1996, Semba 1986, Yamada 2016]
- fyn (P13406); Xenopus laevis [Steele 1990]
- fyn (P27446), yes (P27447); Xiphophorus hellerii [Hannig 1991]
- Hck (P08103); Mus musculus [Holtzman 1987, Klemsz 1987, Lock 1991]
- HCK (P08631); Homo sapiens [Lock 1991, Arold 1998, Horita 1998, Hradetzky 1992, Quintrell 1987, Sicheri 1997, Zhang 1997, Ziegler 1987]
- HCK (P08631), PTK6 (Q13882); Homo sapiens [Deloukas 2001]
- Hck (P50545); Rattus norvegicus [Okano 1991]
- HCK (Q95M30); Macaca fascicularis [Boeckmann 2003]
- hop (Q24592); Drosophila melanogaster [Binari 1994]
- HTK16 (P53356); Hydra vulgaris [Chan 1994b]
- Ilk (O55222); Mus musculus [Li 1997]
- ILK (Q13418); Homo sapiens [Delcommenne 1998, Janji 2000, Li 1997, Dedhar 2000, Hannigan 1996]
- IRAK1 (P51617); Homo sapiens [Cao 1996]
- Irak1 (Q62406); Mus musculus [Trofimova 1996]
- IRAK2 (O43187); Homo sapiens [Muzio 1997]
- ITK (Q08881); Homo sapiens [Gibson 1993, Tanaka 1993]
- jak1 (O12990), jak2a (O93596); Danio rerio [Boeckmann 2003]
- JAK1 (P23458); Homo sapiens [Wilks 1991]
- JAK1 (P23458), PTK2 (Q05397); Homo sapiens [Lee 1993]
- Jak1 (P52332); Mus musculus [Yang 1993]
- Jak1 (P52332), Jak2 (Q62120); Mus musculus [Wilks 1989b]
- jak1 (Q09178); Cyprinus carpio [Chang 1996]
- JAK2 (O60674); Homo sapiens [Dalal 1998, Peeters 1997, Saltzman 1998, Jedidi 2009, Wang 2009, Yoo 2009, Apostolidou 2009, Lipka 2008, Li 2020]
- JAK2 (O60674) (Jak2); Homo sapiens [Constantinescu 2008]
- JAK2 (O60674), JAK1 (P23458), TYK2 (P29597), JAK3 (P52333); Homo sapiens [Yogo 2016]
- Jak2 (Q62120); Mus musculus [Silvennoinen 1993, Furuhata 2009]
- Jak2 (Q62120) (Jak2); Mus musculus [Frenzel 2006]
- Jak2 (Q62689); Rattus norvegicus [Duhe 1995]
- JAK3 (P52333); Homo sapiens [Bozzi 1998, Candotti 1997, Kawamura 1994, Lai 1995, Macchi 1995, Schumacher 2000, Verbsky 1996]
- Jak3 (Q62137); Mus musculus [Gurniak 1996, Rane 1994, Witthuhn 1994]
- Jak3 (Q63272); Rattus norvegicus [Takahashi 1994]
- LCK (P06239); Homo sapiens [Lin 2013]
- LCK (P06239), BTK (Q06187); Homo sapiens [Boeckmann 2003]
- Lck (P06240); Mus musculus [Abraham 1991a, Abraham 1991b, Benavente 1988, Carrera 1993, Garvin 1988, Hurley 1992, Koegl 1994, Marth 1985, Shenoy-Scaria 1993, Voronova 1987, Voronova 1986]
- LCK (P42683); Gallus gallus [Chow 1992, Strebhardt 1987]
- LIMK2 (P53666); Gallus gallus [Ohashi 1994]
- Limk2 (P53670); Rattus norvegicus [Nunoue 1995]
- LIMK2 (P53671); Homo sapiens [Okano 1995]
- LYN (P07948); Homo sapiens [Rider 1994, Yamanashi 1987, Ikeda 2008, Huang 2016]
- Lyn (P25911); Mus musculus [Stanley 1991, Yi 1991, Yin 2008, Tsuda 2008]
- Lyn (Q07014); Rattus norvegicus [Rider 1994, Vonakis 1997]
- Lyn (Q07014) (male Wistar rats); Rattus norvegicus [Tsuda 2008]
- Matk (P41242); Mus musculus [Chow 1994, Kaneko 1995]
- Matk (P41243); Rattus norvegicus [Kuo 1994]
- MATK (P42679); Homo sapiens [Avraham 1995a, Bennett 1994, Hamaguchi 1994, Sakano 1994]
- Mos (P00536); Mus musculus [Rechavi 1982, Van Beveren 1981]
- Mos (P00539); Rattus norvegicus [Leibovitch 1990, Van der Hoorn 1984]
- MOS (P00540); Homo sapiens [Watson 1982]
- MOS (P10741); Gallus gallus [Schmidt 1988]
- mos (P12965); Xenopus laevis [Freeman 1989, Sagata 1988]
- MOS (P50118); Sus scrofa [Newman 1996]
- P42687; Girardia tigrina [Burgaya 1994]
- PBL10 (P46573); Arabidopsis thaliana [Lin 1999]
- PBL10 (P46573), PBL9 (Q06548); Arabidopsis thaliana [Hirayama 1992]
- PBL9 (Q06548), CLV1 (Q9SYQ8); Arabidopsis thaliana [Theologis 2000]
- Ptk2 (O35346); Rattus norvegicus [Burgaya 1996, Shani 2009]
- Ptk2 (P34152); Mus musculus [Burgaya 1997, Hanks 1992]
- PTK2 (Q00944); Gallus gallus [Devor 1993, Schaller 1992]
- PTK2 (Q05397); Homo sapiens [Whitney 1993, Andre 1993]
- ptk2 (Q91738); Xenopus laevis [Zhang 1995, Hens 1995]
- Ptk2b (P70600); Rattus norvegicus [O'Donovan 2002]
- PTK2B (Q14289); Homo sapiens [O'Donovan 2002]
- PTK2B (Q14289) (PYK2); Homo sapiens [Lysechko 2010, Moody 2012]
- Ptk2b (Q9QVP9); Mus musculus [Benzing 2001, Avraham 1995b, Llewellyn 2017]
- PTK6 (Q13882); Homo sapiens [Kamalati 1996, Lee 1998, Mitchell 1994, Aubele 2008, Mizuguchi 2015]

References:
[Boeckmann 2003] Boeckmann, B.; Bairoch, A.; Apweiler, R.; Blatter, M.C.; Estreicher, A.; Gasteiger, E.; Martin M.J.; Michoud, K.; O'Donovan, C.; Phan, I.; Pilbout, S.; Schneider, M. The SWISS-PROT protein knowledgebase and its supplement TrEMBL (2003), Nucleic Acids Res., 31, 365-370.
[Theologis 2000] Theologis, A.; Ecker, J.R.; Palm, C.J.; et al. Sequence and analysis of chromosome 1 of the plant Arabidopsis thaliana (2000), Nature, 408, 816-820.
[Dalal 1998] Dalal, I.; Arpaia, E.; Dadi, H.; Kulkarni, S.; Squire, J.; Roifman, C.M. Cloning and characterization of the human homolog of mouse Jak2 (1998), Blood, 91, 844-851.
[Peeters 1997] Peeters, P.; Raynaud, S.D.; Cools, J.; Wlodarska, I.; Grosgeorge, J.; Philip, P.; Monpoux, F.; Van Rompaey, L.; Baens, M.; Van den Berghe, H.; Marynen, P. Fusion of TEL, the ETS-variant gene 6 (ETV6), to the receptor-associated kinase JAK2 as a result of t(9;12) in a lymphoid and t(9;15;12) in a myeloid leukemia (1997), Blood, 90, 2535-2540.
[Saltzman 1998] Saltzman, A.; Stone, M.; Franks, C.; Searfoss, G.; Munro, R.; Jaye, M.; Ivashchenko, Y. Cloning and characterization of human Jak-2 kinase: high mRNA expression in immune cells and muscle tissue (1998), Biochem. Biophys. Res. Commun., 246, 627-633.
[Musacchio 1994] Musacchio, A.; Saraste, M.; Wilmanns, M. High-resolution crystal structures of tyrosine kinase SH3 domains complexed with proline-rich peptides (1994), Nat. Struct. Biol., 1, 546-551.
[Abraham 1991a] Abraham, K.M.; Levin, S.D.; Marth, J.D.; Forbush, K.A.; Perlmutter, R.M. Thymic tumorigenesis induced by overexpression of p56lck (1991), Proc. Natl. Acad. Sci. USA, 88, 3977-3981.
[Abraham 1991b] Abraham, N.; Miceli, M.C.; Parnes, J.R.; Veillette, A. Enhancement of T-cell responsiveness by the lymphocyte-specific tyrosine protein kinase p56lck (1991), Nature, 350, 62-66.
[Benavente 1988] Benavente, J.; Shatkin, A.J. Avian reovirus mRNAs are nonfunctional in infected mouse cells: translational basis for virus host-range restriction (1988), Proc. Natl. Acad. Sci. USA, 85, 4257-4261.
[Carrera 1993] Carrera, A.C.; Alexandrov, K.; Roberts, T.M. The conserved lysine of the catalytic domain of protein kinases is actively involved in the phosphotransfer reaction and not required for anchoring ATP (1993), Proc. Natl. Acad. Sci. USA, 90, 442-446.
[Garvin 1988] Garvin, A.M.; Pawar, S.; Marth, J.D.; Perlmutter, R.M. Structure of the murine lck gene and its rearrangement in a murine lymphoma cell line (1988), Mol. Cell. Biol., 8, 3058-3064.
[Hurley 1992] Hurley, T.R.; Amrein, K.E.; Sefton, B.M. Creation and characterization of temperature-sensitive mutants of the lck tyrosine protein kinase (1992), J. Virol., 66, 7406-7413.
[Koegl 1994] Koegl, M.; Zlatkine, P.; Ley, S.C.; Courtneidge, S.A.; Magee, A.I. Palmitoylation of multiple Src-family kinases at a homologous N-terminal motif (1994), Biochem. J., 303, 749-753.
[Marth 1985] Marth, J.D.; Peet, R.; Krebs, E.G.; Perlmutter, R.M. A lymphocyte-specific protein-tyrosine kinase gene is rearranged and overexpressed in the murine T cell lymphoma LSTRA (1985), Cell, 43, 393-404.
[Shenoy-Scaria 1993] Shenoy-Scaria, A.M.; Gauen, L.K.; Kwong, J.; Shaw, A.S.; Lublin, D.M. Palmitylation of an amino-terminal cysteine motif of protein tyrosine kinases p56lck and p59fyn mediates interaction with glycosyl-phosphatidylinositol-anchored proteins (1993), Mol. Cell. Biol., 13, 6385-6392.
[Voronova 1987] Voronova, A.F.; Adler, H.T.; Sefton, B.M. Two lck transcripts containing different 5' untranslated regions are present in T cells (1987), Mol. Cell. Biol., 7, 4407-4413.
[Voronova 1986] Voronova, A.F.; Sefton, B.M. Expression of a new tyrosine protein kinase is stimulated by retrovirus promoter insertion (1986), Nature, 319, 682-685.
[Kawakami 1986] Kawakami, T.; Pennington, C.Y.; Robbins, K.C. Isolation and oncogenic potential of a novel human src-like gene (1986), Mol. Cell. Biol., 6, 4195-4201.
[Lee 1996] Lee, C.H.; Saksela, K.; Mirza, U.A.; Chait, B.T.; Kuriyan, J. Crystal structure of the conserved core of HIV-1 Nef complexed with a Src family SH3 domain (1996), Cell, 85, 931-942.
[Morton 1996] Morton, C.J.; Pugh, D.J.; Brown, E.L.; Kahmann, J.D.; Renzoni, D.A.; Campbell, I.D. Solution structure and peptide binding of the SH3 domain from human Fyn (1996), Structure, 4, 705-714.
[Mulhern 1997] Mulhern, T.D.; Shaw, G.L.; Morton, C.J.; Day, A.J.; Campbell, I.D. The SH2 domain from the tyrosine kinase Fyn in complex with a phosphotyrosyl peptide reveals insights into domain stability and binding specificity (1997), Structure, 5, 1313-1323.
[Noble 1993] Noble, M.E.; Musacchio, A.; Saraste, M.; Courtneidge, S.A.; Wierenga, R.K. Crystal structure of the SH3 domain in human Fyn; comparison of the three-dimensional structures of SH3 domains in tyrosine kinases and spectrin (1993), EMBO J., 12, 2617-2624.
[Peters 1990] Peters, D.J.; McGrew, B.R.; Perron, D.C.; Liptak, L.M.; Laudano, A.P. In vivo phosphorylation and membrane association of the fyn proto-oncogene product in IM-9 human lymphoblasts (1990), Oncogene, 5, 1313-1319.
[Renzoni 1996] Renzoni, D.A.; Pugh, D.J.; Siligardi, G.; Das, P.; Morton, C.J.; Rossi, C.; Waterfield, M.D.; Campbell, I.D.; Ladbury, J.E. Structural and thermodynamic characterization of the interaction of the SH3 domain from Fyn with the proline-rich binding site on the p85 subunit of PI3-kinase (1996), Biochemistry, 35, 15646-15653.
[Semba 1986] Semba, K.; Nishizawa, M.; Miyajima, N.; Yoshida, M.C.; Sukegawa, J.; Yamanashi, Y.; Sasaki, M.; Yamamoto, T.; Toyoshima, K. yes-related protooncogene, syn, belongs to the protein-tyrosine kinase family (1986), Proc. Natl. Acad. Sci. USA, 83, 5459-5463.
[Rider 1994] Rider, L.G.; Raben, N.; Miller, L.; Jelsema, C. The cDNAs encoding two forms of the LYN protein tyrosine kinase are expressed in rat mast cells and human myeloid cells (1994), Gene, 138, 219-222.
[Yamanashi 1987] Yamanashi, Y.; Fukushige, S.; Semba, K.; Sukegawa, J.; Miyajima, N.; Matsubara, K.; Yamamoto, T.; Toyoshima, K. The yes-related cellular gene lyn encodes a possible tyrosine kinase similar to p56lck (1987), Mol. Cell. Biol., 7, 237-243.
[Lee 1993] Lee, S.T.; Strunk, K.M.; Spritz, R.A. A survey of protein tyrosine kinase mRNAs expressed in normal human melanocytes (1993), Oncogene, 8, 3403-3410.
[Holtzman 1987] Holtzman, D.A.; Cook, W.D.; Dunn, A.R. Isolation and sequence of a cDNA corresponding to a src-related gene expressed in murine hemopoietic cells (1987), Proc. Natl. Acad. Sci. USA, 84, 8325-8329.
[Klemsz 1987] Klemsz, M.J.; McKercher, S.R.; Maki, R.A. Nucleotide sequence of the mouse hck gene (1987), Nucleic Acids Res., 15, 9600.
[Lock 1991] Lock, P.; Ralph, S.; Stanley, E.; Boulet, I.; Ramsay, R.; Dunn, A.R. Two isoforms of murine hck, generated by utilization of alternative translational initiation codons, exhibit different patterns of subcellular localization (1991), Mol. Cell. Biol., 11, 4363-4370.
[Arold 1998] Arold, S.; O'Brien, R.; Franken, P.; Strub, M.P.; Hoh, F.; Dumas, C.; Ladbury, J.E. RT loop flexibility enhances the specificity of Src family SH3 domains for HIV-1 Nef (1998), Biochemistry, 37, 14683-14691.
[Deloukas 2001] Deloukas, P.; Matthews, L.H.; Ashurst, J.; Burton, J.; Gilbert, J.G.; et al. The DNA sequence and comparative analysis of human chromosome 20 (2001), Nature, 414, 865-871.
[Horita 1998] Horita, D.A.; Baldisseri, D.M.; Zhang, W.; Altieri, A.S.; Smithgall, T.E.; Gmeiner, W.H.; Byrd, R.A. Solution structure of the human Hck SH3 domain and identification of its ligand binding site (1998), J. Mol. Biol., 278, 253-265.
[Hradetzky 1992] Hradetzky, D.; Strebhardt, K.; Rubsamen-Waigmann, H. The genomic locus of the human hemopoietic-specific cell protein tyrosine kinase (PTK)-encoding gene (HCK) confirms conservation of exon-intron structure among human PTKs of the src family (1992), Gene, 113, 275-280.
[Quintrell 1987] Quintrell, N.; Lebo, R.; Varmus, H.; Bishop, J.M.; Pettenati, M.J.; Le Beau, M.M.; Diaz, M.O.; Rowley, J.D. Identification of a human gene (HCK) that encodes a protein-tyrosine kinase and is expressed in hemopoietic cells (1987), Mol. Cell. Biol., 7, 2267-2275.
[Sicheri 1997] Sicheri, F.; Moarefi, I.; Kuriyan, J. Crystal structure of the Src family tyrosine kinase Hck (1997), Nature, 385, 602-609.
[Zhang 1997] Zhang, W.; Smithgall, T.E.; Gmeiner, W.H. Sequential assignment and secondary structure determination for the Src homology 2 domain of hematopoietic cellular kinase (1997), FEBS Lett., 406, 131-135.
[Ziegler 1987] Ziegler, S.F.; Marth, J.D.; Lewis, D.B.; Perlmutter, R.M. Novel protein-tyrosine kinase gene (hck) preferentially expressed in cells of hematopoietic origin (1987), Mol. Cell. Biol., 7, 2276-2285.
[Steele 1990] Steele, R.E.; Deng, J.C.; Ghosn, C.R.; Fero, J.B. Structure and expression of fyn genes in Xenopus laevis (1990), Oncogene, 5, 369-376.
[King 1990] King, F.J.; Cole, M.D. Molecular cloning and sequencing of the murine c-fgr gene (1990), Oncogene, 5, 337-344.
[Yi 1989] Yi, T.L.; Willman, C.L. Cloning of the murine c-fgr proto-oncogene cDNA and induction of c-fgr expression by proliferation and activation factors in normal bone marrow-derived monocytic cells (1989), Oncogene, 4, 1081-1087.
[Wilks 1989a] Wilks, A.F.; Kurban, R.R.; Hovens, C.M.; Ralph, S.J. The application of the polymerase chain reaction to cloning members of the protein tyrosine kinase family (1989), Gene, 85, 67-74.
[Wilks 1991] Wilks, A.F.; Harpur, A.G.; Kurban, R.R.; Ralph, S.J.; Zurcher, G.; Ziemiecki, A. Two novel protein-tyrosine kinases, each with a second phosphotransferase-related catalytic domain, define a new class of protein kinase (1991), Mol. Cell. Biol., 11, 2057-2065.
[Stanley 1991] Stanley, E.; Ralph, S.; McEwen, S.; Boulet, I.; Holtzman, D.A.; Lock, P.; Dunn, A.R. Alternatively spliced murine lyn mRNAs encode distinct proteins (1991), Mol. Cell. Biol., 11, 3399-3406.
[Yi 1991] Yi, T.L.; Bolen, J.B.; Ihle, J.N. Hematopoietic cells express two forms of lyn kinase differing by 21 amino acids in the amino terminus (1991), Mol. Cell. Biol., 11, 2391-2398.
[Hannig 1991] Hannig, G.; Ottilie, S.; Schartl, M. Conservation of structure and expression of the c-yes and fyn genes in lower vertebrates (1991), Oncogene, 6, 361-369.
[Chow 1994] Chow, L.M.; Jarvis, C.; Hu, Q.; Nye, S.H.; Gervais, F.G.; Veillette, A.; Matis, L.A. Ntk: a Csk-related protein-tyrosine kinase expressed in brain and T lymphocytes (1994), Proc. Natl. Acad. Sci. USA, 91, 4975-4979.
[Kaneko 1995] Kaneko, Y.; Nonoguchi, K.; Fukuyama, H.; Takano, S.; Higashitsuji, H.; Nishiyama, H.; Takenawa, J.; Nakayama, H.; Fujita, J. Presence of alternative 5' untranslated sequences and identification of cells expressing ctk transcripts in the brain and testis (1995), Oncogene, 10, 945-952.
[Kuo 1994] Kuo, S.S.; Moran, P.; Gripp, J.; Armanini, M.; Phillips, H.S.; Goddard, A.; Caras, I.W. Identification and characterization of Batk, a predominantly brain-specific non-receptor protein tyrosine kinase related to Csk (1994), J. Neurosci. Res., 38, 705-715.
[Avraham 1995a] Avraham, S.; Jiang, S.; Ota, S.; Fu, Y.; Deng, B.; Dowler, L.L.; White, R.A.; Avraham, H. Structural and functional studies of the intracellular tyrosine kinase MATK gene and its translated product (1995), J. Biol. Chem., 270, 1833-1842.
[Bennett 1994] Bennett, B.D.; Cowley, S.; Jiang, S.; London, R.; Deng, B.; Grabarek, J.; Groopman, J.E.; Goeddel, D.V.; Avraham, H. Identification and characterization of a novel tyrosine kinase from megakaryocytes (1994), J. Biol. Chem., 269, 1068-1074.
[Hamaguchi 1994] Hamaguchi, I.; Iwama, A.; Yamaguchi, N.; Sakano, S.; Matsuda, Y.; Suda, T. Characterization of mouse non-receptor tyrosine kinase gene, HYL (1994), Oncogene, 9, 3371-3374.
[Sakano 1994] Sakano, S.; Iwama, A.; Inazawa, J.; Ariyama, T.; Ohno, M.; Suda, T. Molecular cloning of a novel non-receptor tyrosine kinase, HYL (hematopoietic consensus tyrosine-lacking kinase) (1994), Oncogene, 9, 1155-1161.
[Chow 1992] Chow, L.M.; Ratcliffe, M.J.; Veillette, A. Tkl is the avian homolog of the mammalian lck tyrosine protein kinase gene (1992), Mol. Cell. Biol., 12, 1226-1233.
[Strebhardt 1987] Strebhardt, K.; Mullins, J.I.; Bruck, C.; Rubsamen-Waigmann, H. Additional member of the protein-tyrosine kinase family: the src- and lck-related protooncogene c-tkl (1987), Proc. Natl. Acad. Sci. USA, 84, 8778-8782.
[Cance 1994] Cance, W.G.; Craven, R.J.; Bergman, M.; Xu, L.; Alitalo, K.; Liu, E.T. Rak, a novel nuclear tyrosine kinase expressed in epithelial cells (1994), Cell Growth Differ., 5, 1347-1355.
[Cance 1993] Cance, W.G.; Craven, R.J.; Weiner, T.M.; Liu, E.T. Novel protein kinases expressed in human breast cancer (1993), Int. J. Cancer, 54, 571-577.
[Lee 1994a] Lee, J.; Wang, Z.; Luoh, S.M.; Wood, W.I.; Scadden, D.T. Cloning of FRK, a novel human intracellular SRC-like tyrosine kinase-encoding gene (1994), Gene, 138, 247-251.
[Burgaya 1994] Burgaya, F.; Garcia-Fernandez, J.; Riutort, M.; Baguna, J.; Salo, E. Structure and expression of Spk-1, an src-related gene product found in the planarian Dugesia (G) tigrina (1994), Oncogene, 9, 1267-1272.
[Okano 1991] Okano, Y.; Sugimoto, Y.; Fukuoka, M.; Matsui, A.; Nagata, K.; Nozawa, Y. Identification of rat cDNA encoding hck tyrosine kinase from megakaryocytes (1991), Biochem. Biophys. Res. Commun., 181, 1137-1144.
[Wilks 1989b] Wilks, A.F. Two putative protein-tyrosine kinases identified by application of the polymerase chain reaction (1989), Proc. Natl. Acad. Sci. USA, 86, 1603-1607.
[Yang 1993] Yang, X.; Chung, D.; Cepko, C.L. Molecular cloning of the murine JAK1 protein tyrosine kinase and its expression in the mouse central nervous system (1993), J. Neurosci., 13, 3006-3017.
[Bozzi 1998] Bozzi, F.; Lefranc, G.; Villa, A.; Badolato, R.; Schumacher, R.F.; Khalil, G.; Loiselet, J.; Bresciani, S.; O'Shea, J.J.; Vezzoni, P.; Notarangelo, L.D.; Candotti, F. Molecular and biochemical characterization of JAK3 deficiency in a patient with severe combined immunodeficiency over 20 years after bone marrow transplantation: implications for treatment (1998), Br. J. Haematol., 102, 1363-1366.
[Candotti 1997] Candotti, F.; Oakes, S.A.; Johnston, J.A.; Giliani, S.; Schumacher, R.F.; Mella, P.; Fiorini, M.; Ugazio, A.G.; Badolato, R.; Notarangelo, L.D.; Bozzi, F.; Macchi, P.; Strina, D.; Vezzoni, P.; Blaese, R.M.; O'Shea, J.J.; Villa, A. Structural and functional basis for JAK3-deficient severe combined immunodeficiency (1997), Blood, 90, 3996-4003.
[Kawamura 1994] Kawamura, M.; McVicar, D.W.; Johnston, J.A.; Blake, T.B.; Chen, Y.Q.; Lal, B.K.; Lloyd, A.R.; Kelvin, D.J.; Staples, J.E.; Ortaldo, J.R.; et al. Molecular cloning of L-JAK, a Janus family protein-tyrosine kinase expressed in natural killer cells and activated leukocytes (1994), Proc. Natl. Acad. Sci. USA, 91, 6374-6378.
[Lai 1995] Lai, K.S.; Jin, Y.; Graham, D.K.; Witthuhn, B.A.; Ihle, J.N.; Liu, E.T. A kinase-deficient splice variant of the human JAK3 is expressed in hematopoietic and epithelial cancer cells (1995), J. Biol. Chem., 270, 25028-25036.
[Macchi 1995] Macchi, P.; Villa, A.; Giliani, S.; Sacco, M.G.; Frattini, A.; Porta, F.; Ugazio, A.G.; Johnston, J.A.; Candotti, F.; O'Shea, J.J.; et al. Mutations of Jak-3 gene in patients with autosomal severe combined immune deficiency (SCID) (1995), Nature, 377, 65-68.
[Schumacher 2000] Schumacher, R.F.; Mella, P.; Badolato, R.; Fiorini, M.; Savoldi, G.; Giliani, S.; Villa, A.; Candotti, F.; Tampalini, A.; O'Shea, J.J.; Notarangelo, L.D. Complete genomic organization of the human JAK3 gene and mutation analysis in severe combined immunodeficiency by single-strand conformation polymorphism (2000), Hum. Genet., 106, 73-79.
[Verbsky 1996] Verbsky, J.W.; Bach, E.A.; Fang, Y.F.; Yang, L.; Randolph, D.A.; Fields, L.E. Expression of Janus kinase 3 in human endothelial and other non-lymphoid and non-myeloid cells (1996), J. Biol. Chem., 271, 13976-13980.
[Chan 1994b] Chan, T.A.; Chu, C.A.; Rauen, K.A.; Kroiher, M.; Tatarewicz, S.M.; Steele, R.E. Identification of a gene encoding a novel protein-tyrosine kinase containing SH2 domains and ankyrin-like repeats (1994), Oncogene, 9, 1253-1259.
[Nunoue 1995] Nunoue, K.; Ohashi, K.; Okano, I.; Mizuno, K. LIMK-1 and LIMK-2, two members of a LIM motif-containing protein kinase family (1995), Oncogene, 11, 701-710.
[Vonakis 1997] Vonakis, B.M.; Chen, H.; Haleem-Smith, H.; Metzger, H. The unique domain as the site on Lyn kinase for its constitutive association with the high affinity receptor for IgE (1997), J. Biol. Chem., 272, 24072-24080.
[Gibson 1993] Gibson, S.; Leung, B.; Squire, J.A.; Hill, M.; Arima, N.; Goss, P.; Hogg, D.; Mills, G.B. Identification, cloning, and characterization of a novel human T-cell-specific tyrosine kinase located at the hematopoietin complex on chromosome 5q (1993), Blood, 82, 1561-1572.
[Tanaka 1993] Tanaka, N.; Asao, H.; Ohtani, K.; Nakamura, M.; Sugamura, K. A novel human tyrosine kinase gene inducible in T cells by interleukin 2 (1993), FEBS Lett., 324, 1-5.
[Chang 1996] Chang, M.S.; Chang, G.D.; Leu, J.H.; Huang, F.L.; Chou, C.K.; Huang, C.J.; Lo, T.B. Expression, characterization, and genomic structure of carp JAK1 kinase gene (1996), DNA Cell Biol., 15, 827-844.
[Kamalati 1996] Kamalati, T.; Jolin, H.E.; Mitchell, P.J.; Barker, K.T.; Jackson, L.E.; Dean, C.J.; Page, M.J.; Gusterson, B.A.; Crompton, M.R. Brk, a breast tumor-derived non-receptor protein-tyrosine kinase, sensitizes mammary epithelial cells to epidermal growth factor (1996), J. Biol. Chem., 271, 30956-30963.
[Lee 1998] Lee, H.; Kim, M.; Lee, K.H.; Kang, K.N.; Lee, S.T. Exon-intron structure of the human PTK6 gene demonstrates that PTK6 constitutes a distinct family of non-receptor tyrosine kinase (1998), Mol. Cells, 8, 401-407.
[Mitchell 1994] Mitchell, P.J.; Barker, K.T.; Martindale, J.E.; Kamalati, T.; Lowe, P.N.; Page, M.J.; Gusterson, B.A.; Crompton, M.R. Cloning and characterisation of cDNAs encoding a novel non-receptor tyrosine kinase, brk, expressed in human breast tumours (1994), Oncogene, 9, 2383-2390.
[Binari 1994] Binari, R.; Perrimon, N. Stripe-specific regulation of pair-rule genes by hopscotch, a putative Jak family tyrosine kinase in Drosophila (1994), Genes Dev., 8, 300-312.
[Silvennoinen 1993] Silvennoinen, O.; Witthuhn, B.A.; Quelle, F.W.; Cleveland, J.L.; Yi, T.; Ihle, J.N. Structure of the murine Jak2 protein-tyrosine kinase and its role in interleukin 3 signal transduction (1993), Proc. Natl. Acad. Sci. USA, 90, 8429-8433.
[Gurniak 1996] Gurniak, C.B.; Berg, L.J. Murine JAK3 is preferentially expressed in hematopoietic tissues and lymphocyte precursor cells (1996), Blood, 87, 3151-3160.
[Rane 1994] Rane, S.G.; Reddy, E.P. JAK3: a novel JAK kinase associated with terminal differentiation of hematopoietic cells (1994), Oncogene, 9, 2415-2423.
[Witthuhn 1994] Witthuhn, B.A.; Silvennoinen, O.; Miura, O.; Lai, K.S.; Cwik, C.; Liu, E.T.; Ihle, J.N. Involvement of the Jak-3 Janus kinase in signalling by interleukins 2 and 4 in lymphoid and myeloid cells (1994), Nature, 370, 153-157.
[Duhe 1995] Duhe, R.J.; Rui, H.; Greenwood, J.D.; Garvey, K.; Farrar, W.L. Cloning of the gene encoding rat JAK2, a protein tyrosine kinase (1995), Gene, 158, 281-285.
[Takahashi 1994] Takahashi, T.; Shirasawa, T. Molecular cloning of rat JAK3, a novel member of the JAK family of protein tyrosine kinases (1994), FEBS Lett., 342, 124-128.
[Benzing 2001] Benzing, T.; Gerke, P.; Hopker, K.; Hildebrandt, F.; Kim, E.; Walz, G. Nephrocystin interacts with Pyk2, p130(Cas), and tensin and triggers phosphorylation of Pyk2 (2001), Proc. Natl. Acad. Sci. USA, 98, 9784-9789.
[Burgaya 1997] Burgaya, F.; Toutant, M.; Studler, J.M.; Costa, A.; Le Bert, M.; Gelman, M.; Girault, J.A. Alternatively spliced focal adhesion kinase in rat brain with increased autophosphorylation activity (1997), J. Biol. Chem., 272, 28720-28725.
[Burgaya 1996] Burgaya, F.; Girault, J.A. Cloning of focal adhesion kinase, pp125FAK, from rat brain reveals multiple transcripts with different patterns of expression (1996), Brain Res. Mol. Brain Res., 37, 63-73.
[Zhang 1995] Zhang, X.; Wright, C.V.; Hanks, S.K. Cloning of a Xenopus laevis cDNA encoding focal adhesion kinase (FAK) and expression during early development (1995), Gene, 160, 219-222.
[Hens 1995] Hens, M.D.; DeSimone, D.W. Molecular analysis and developmental expression of the focal adhesion kinase pp125FAK in Xenopus laevis (1995), Dev. Biol., 170, 274-288.
[Avraham 1995b] Avraham, S.; London, R.; Fu, Y.; Ota, S.; Hiregowdara, D.; Li, J.; Jiang, S.; Pasztor, L.M.; White, R.A.; Groopman, J.E.; et al. Identification and characterization of a novel related adhesion focal tyrosine kinase (RAFTK) from megakaryocytes and brain (1995), J. Biol. Chem., 270, 27742-27751.
[Whitney 1993] Whitney, G.S.; Chan, P.Y.; Blake, J.; Cosand, W.L.; Neubauer, M.G.; Aruffo, A.; Kanner, S.B. Human T and B lymphocytes express a structurally conserved focal adhesion kinase, pp125FAK (1993), DNA Cell Biol., 12, 823-830.
[Schaller 1993] Schaller, M.D.; Borgman, C.A.; Parson, J.T. Autonomous expression of a noncatalytic domain of the focal adhesion-associated protein tyrosine kinase pp125FAK (1993), Mol. Cell. Biol., 13, 785-791.
[Devor 1993] Devor, B.B.; Zhang, X.; Patel, S.K.; Polte, T.R.; Hanks, S.K. Chicken and mouse focal adhesion kinases are similar in structure at their amino termini (1993), Biochem. Biophys. Res. Commun., 190, 1084-1089.
[Andre 1993] Andre, E.; Becker-Andre, M. Expression of an N-terminally truncated form of human focal adhesion kinase in brain (1993), Biochem. Biophys. Res. Commun., 190, 140-147.
[Schaller 1992] Schaller, M.D.; Borgman, C.A.; Cobb, B.S.; Vines, R.R.; Reynolds.A.B.; Parsons, J.T. Pp125FAK a structurally distinctive protein-tyrosine kinase associated with focal adhesions (1992), Proc. Natl. Acad. Sci. USA, 89, 5192-5196.
[Hanks 1992] Hanks, S.K.; Calab, M.B.; Harper, M.C.; Patel, S.K. Focal adhesion protein-tyrosine kinase phosphorylated in response to cell attachment to fibronectin (1992), Proc. Natl. Acad. Sci. USA, 89, 8487-8491.
[O'Donovan 2002] O'Donovan, C.; Martin, M.J.; Gattiker, A.; Gasteiger, E.; Bairoch, A.; Apweiler, R. High quality protein knowledge resources: Swiss-Prot and TrEMBL (2002), Brief. Bioinform., 2, 275-284.
[Delcommenne 1998] Delcommenne, M.; Tan, C.; Gray, V.; Rue, L.; Woodgett, J.; Dedhar, S. Phosphoinositide-3-OH kinase-dependent regulation of glycogen synthase kinase 3 and protein kinase B/AKT by the integrin-linked kinase (1998), Proc. Natl. Acad. Sci. USA, 95, 11211-11216.
[Lin 1999] Lin, X.; Kaul, S.; Rounsley, S.; Shea, T.P.; Benito, M.I.; Town, C.D.; Fujii, C.Y.; Mason, T.; Bowman, C.L.; Barnstead, M.; Feldblyum, T.V.; Buell, C.R.; Ketchum, K.A.; Lee, J.; Ronning, C.M.; Koo, H.L.; Moffat, K.S.; Cronin, L.A.; Shen, M.; Pai, G.; Van Aken, S.; Umayam, L.; Tallon, L.J.; Gill, J.E.; Venter, J.C.; et al. Sequence and analysis of chromosome 2 of the plant Arabidopsis thaliana (1999), Nature, 402, 761-768.
[Newman 1996] Newman, B.; Dai, Y. Transcription of c-mos protooncogene in the pig involves both tissue-specific promoters and alternative polyadenylation sites (1996), Mol. Reprod. Dev., 44, 275-288.
[Leibovitch 1990] Leibovitch, S.A.; Lenormand, J.L.; Leibovitch, M.P.; Guiller, M.; Mallard, L.; Harel, J. Rat myogenic c-mos cDNA: cloning sequence analysis and regulation during muscle development (1990), Oncogene, 5, 1149-1157.
[Freeman 1989] Freeman, R.S.; Pickham, K.M.; Kanki, J.P.; Lee, B.A.; Pena, S.V.; Donoghue, D.J. Xenopus homolog of the mos protooncogene transforms mammalian fibroblasts and induces maturation of Xenopus oocytes (1989), Proc. Natl. Acad. Sci. USA, 86, 5805-5809.
[Schmidt 1988] Schmidt, M.; Oskarsson, M.K.; Dunn, J.K.; Blair, D.G.; Hughes, S.; Propst, F.; Vande Woude, G.F. Chicken homolog of the mos proto-oncogene (1988), Mol. Cell. Biol., 8, 923-929.
[Sagata 1988] Sagata, N.; Oskarsson, M.; Copeland, T.; Brumbaugh, J.; Vande Woude, G.F. Function of c-mos proto-oncogene product in meiotic maturation in Xenopus oocytes (1988), Nature, 335, 519-525.
[Van der Hoorn 1984] Van der Hoorn, F.A.; Firzlaff, J. Complete c-mos (rat) nucleotide sequence: presence of conserved domains in c-mos proteins (1984), Nucleic Acids Res., 12, 2147-2156.
[Watson 1982] Watson, R.; Oskarsson, M.; Vande Woude, G.F. Human DNA sequence homologous to the transforming gene (mos) of Moloney murine sarcoma virus (1982), Proc. Natl. Acad. Sci. USA, 79, 4078-4082.
[Rechavi 1982] Rechavi, G.; Givol, D.; Canaani, E. Activation of a cellular oncogene by DNA rearrangement: possible involvement of an IS-like element (1982), Nature, 300, 607-611.
[Van Beveren 1981] Van Beveren, C.; van Straaten, F.; Galleshaw, J.A.; Verma, I.M. Nucleotide sequence of the genome of a murine sarcoma virus (1981), Cell, 27, 97-108.
[Janji 2000] Janji, B.; Melchior, C.; Vallar, L.; Kieffer, N. Cloning of an isoform of integrin-linked kinase (ILK) that is upregulated in HT-144 melanoma cells following TGF-beta1 stimulation (2000), Oncogene, 19, 3069-3077.
[Li 1997] Li, F.; Liu, J.; Mayne, R.; Wu, C. Identification and characterization of a mouse protein kinase that is highly homologous to human integrin-linked kinase (1997), Biochim. Biophys. Acta, 1358, 215-220.
[Dedhar 2000] Dedhar, S. Cell-substrate interactions and signaling through ILK (2000), Curr. Opin. Cell Biol., 12, 250-256.
[Hannigan 1996] Hannigan, G.E.; Leung-Hagesteijn, C.; Fitz-Gibbon, L.; Coppolino, M.G.; Radeva, G.; Filmus, J.; Bell, J.C.; Dedhar, S. Regulation of cell adhesion and anchorage-dependent growth by a new beta 1-integrin-linked protein kinase (1996), Nature, 379, 91-96.
[Muzio 1997] Muzio, M.; Ni, J.; Feng, P.; Dixit, V.M. IRAK (Pelle) family member IRAK-2 and MyD88 as proximal mediators of IL-1 signaling (1997), Science, 278, 1612-1615.
[Hirayama 1992] Hirayama, T.; Oka, A. Novel protein kinase of Arabidopsis thaliana (APK1) that phosphorylates tyrosine, serine and threonine (1992), Plant Mol. Biol., 20, 653-662.
[Cao 1996] Cao, Z.; Henzel, W.J.; Gao, X. IRAK: a kinase associated with the interleukin-1 receptor (1996), Science, 271, 1128-1131.
[Ohashi 1994] Ohashi, K.; Toshima, J.; Tajinda, K.; Nakamura, T.; Mizuno, K. Molecular cloning of a chicken lung cDNA encoding a novel protein kinase with N-terminal two LIM/double zinc finger motifs (1994), J. Biochem., 116, 636-642.
[Okano 1995] Okano, I.; Hiraoka, J.; Otera, H.; Nunoue, K.; Ohashi, K.; Iwashita, S.; Hirai, M.; Mizuno, K. Identification and characterization of a novel family of serine/threonine kinases containing two N-terminal LIM motifs (1995), J. Biol. Chem., 270, 31321-31330.
[Trofimova 1996] Trofimova, M.; Sprenkle, A.B.; Green, M.; Sturgill, T.W.; Goebl, M.G.; Harrington, M.A. Developmental and tissue-specific expression of mouse pelle-like protein kinase (1996), J. Biol. Chem., 271, 17609-17612.
[Frenzel 2006] Frenzel, K.; Wallace, T.A.; McDoom, I.; Xiao, H.D.; Capecchi, M.R.; Bernstein, K.E.; Sayeski, P.P. A functional Jak2 tyrosine kinase domain is essential for mouse development (2006), Exp. Cell Res., 312, 2735-2744.
[Yin 2008] Yin, H.; Liu, J.; Li, Z.; Berndt, M.C.; Lowell, C.A.; Du, X. Src family tyrosine kinase Lyn mediates VWF/GPIb-IX-induced platelet activation via the cGMP signaling pathway (2008), Blood, 112, 1139-1146.
[Aubele 2008] Aubele, M.; Walch, A.K.; Ludyga, N.; Braselmann, H.; Atkinson, M.J.; Luber, B.; Auer, G.; Tapio, S.; Cooke, T.; Bartlett, J.M. Prognostic value of protein tyrosine kinase 6 (PTK6) for long-term survival of breast cancer patients (2008), Br. J. Cancer, 99, 1089-1095.
[Ikeda 2008] Ikeda, K.; Nakayama, Y.; Togashi, Y.; Obata, Y.; Kuga, T.; Kasahara, K.; Fukumoto, Y.; Yamaguchi, N. Nuclear localization of Lyn tyrosine kinase mediated by inhibition of its kinase activity (2008), Exp. Cell Res., 314, 3392-3404.
[Tsuda 2008] Tsuda, M.; Tozaki-Saitoh, H.; Masuda, T.; Toyomitsu, E.; Tezuka, T.; Yamamoto, T.; Inoue, K. Lyn tyrosine kinase is required for P2X(4) receptor upregulation and neuropathic pain after peripheral nerve injury (2008), Glia, 56, 50-58.
[Shani 2009] Shani, V.; Bromberg, Y.; Sperling, O.; Zoref-Shani, E. Involvement of Src Tyrosine Kinases (SFKs) and of Focal Adhesion Kinase (FAK) in the injurious mechanism in rat primary neuronal cultures exposed to chemical ischemia (2009), J. Mol. Neurosci., 37, 50-59.
[Furuhata 2009] Furuhata, A.; Kimura, A.; Shide, K.; Shimoda, K.; Murakami, M.; Ito, H.; Gao, S.; Yoshida, K.; Tagawa, Y.; Hagiwara, K.; Takagi, A.; Kojima, T.; Suzuki, M.; Abe, A.; Naoe, T.; Murate, T. p27 deregulation by Skp2 overexpression induced by the JAK2V617 mutation (2009), Biochem. Biophys. Res. Commun., 383, 411-416.
[Jedidi 2009] Jedidi, A.; Marty, C.; Oligo, C.; Jeanson-Leh, L.; Ribeil, J.A.; Casadevall, N.; Galy, A.; Vainchenker, W.; Villeval, J.L. Selective reduction of JAK2V617F-dependent cell growth by siRNA/shRNA and its reversal by cytokines (2009), Blood, 114, 1842-1851.
[Wang 2009] Wang, Y.; Fiskus, W.; Chong, D.G.; Buckley, K.M.; Natarajan, K.; Rao, R.; Joshi, A.; Balusu, R.; Koul, S.; Chen, J.; Savoie, A.; Ustun, C.; Jillella, A.P.; Atadja, P.; Levine, R.L.; Bhalla, K.N. Cotreatment with panobinostat and JAK2 inhibitor TG101209 attenuates JAK2V617F levels and signaling and exerts synergistic cytotoxic effects against human myeloproliferative neoplastic cells (2009), Blood, 114, 5024-5033.
[Yoo 2009] Yoo, J.H.; Park, T.S.; Maeng, H.Y.; Sun, Y.K.; Kim, Y.A.; Kie, J.H.; Cho, E.H.; Song, J.; Lee, K.A.; Suh, B.; Choi, J.R. JAK2 V617F/C618R mutation in a patient with polycythemia vera: a case study and review of the literature (2009), Cancer Genet. Cytogenet., 189, 43-47.
[Apostolidou 2009] Apostolidou, E.; Kantarjian, H.M.; Verstovsek, S. JAK2 inhibitors: A reality? A hope? (2009), Clin. Lymphoma Myeloma, 9, S340-S345.
[Lipka 2008] Lipka, D.B.; Hoffmann, L.S.; Heidel, F.; Markova, B.; Blum, M.C.; Breitenbuecher, F.; Kasper, S.; Kindler, T.; Levine, R.L.; Huber, C.; Fischer, T. LS104, a non-ATP-competitive small-molecule inhibitor of JAK2, is potently inducing apoptosis in JAK2V617F-positive cells (2008), Mol. Cancer Ther., 7, 1176-1184.
[Constantinescu 2008] Constantinescu, S.N.; Girardot, M.; Pecquet, C. Mining for JAK-STAT mutations in cancer (2008), Trends Biochem. Sci., 33, 122-131.
[Yang 2010] Yang, X.; Kinoshita, T.; Gouda, M.; Yokota, K.; Tada, T. A silent mutation made possible efficient production of active human Frk tyrosine kinase in Escherichia coli (2010), Biosci. Biotechnol. Biochem., 74, 125-128.
[Lysechko 2010] Lysechko, T.L.; Cheung, S.M.; Ostergaard, H.L. Regulation of the tyrosine kinase Pyk2 by calcium is through production of reactive oxygen species in cytotoxic T lymphocytes (2010), J. Biol. Chem., 285, 31174-31184.
[Moody 2012] Moody, T.W.; Di Florio, A.; Jensen, R.T. PYK-2 is tyrosine phosphorylated after activation of pituitary adenylate cyclase activating polypeptide receptors in lung cancer cells (2012), J. Mol. Neurosci., 48, 660-666.
[Lin 2013] Lin, Y.L.; Roux, B. Computational analysis of the binding specificity of Gleevec to Abl, c-Kit, Lck, and c-Src tyrosine kinases (2013), J. Am. Chem. Soc., 135, 14741-14753.
[Mizuguchi 2015] Mizuguchi, Y.; Specht, S.; Isse, K.; Sasatomi, E.; Lunz, J.G.; Takizawa, T.; Demetris, A.J. Breast tumor kinase/protein tyrosine kinase 6 (Brk/PTK6) activity in normal and neoplastic biliary epithelia (2015), J. Hepatol., 63, 399-407.
[Li 2020] Li, Y.; Wang, P.; Chen, C.; Ye, T.; Han, Y.; Hou, Y.; Liu, Y.; Gong, P.; Qin, M.; Zhao, Y. Discovery and rational design of 2-aminopyrimidine-based derivatives targeting Janus kinase 2 (JAK2) and FMS-like tyrosine kinase 3 (FLT3) (2020), Bioorg. Chem., 104, 104361 .
[Llewellyn 2017] Llewellyn, R.; Thomas, K.; Gutknecht, M.; Bouton, A. The nonreceptor protein tyrosine kinase Pyk2 promotes the turnover of monocytes at steady state (2017), J. Leukoc. Biol., 102, 1069-1080 .
[Yogo 2016] Yogo, T.; Nagamiya, H.; Seto, M.; Sasaki, S.; Shih-Chung, H.; Ohba, Y.; Tokunaga, N.; Lee, G.N.; Rhim, C.Y.; Yoon, C.H.; Cho, S.Y.; Skene, R.; Yamamoto, S.; Satou, Y.; Kuno, M.; Miyazaki, T.; Nakagawa, H.; Okabe, A.; Marui, S.; Aso, K.; Yoshida, M. Structure-based design and synthesis of 3-amino-1,5-dihydro-4H-pyrazolopyridin-4-one derivatives as tyrosine kinase 2 inhibitors (2016), J. Med. Chem., 59, 733-749 .
[Huang 2016] Huang, R.; Fang, P.; Hao, Z.; Kay, B.K. Directed evolution of a highly specific FN3 monobody to the SH3 domain of human Lyn tyrosine kinase (2016), PLoS ONE, 11, e0145872 .
[Yamada 2016] Yamada, H.; Tsutsumi, K.; Nakazawa, Y.; Shibagaki, Y.; Hattori, S.; Ohta, Y. Src family tyrosine kinase signaling regulates FilGAP through association with RBM10 (2016), PLoS ONE, 11, e0146593 .